Organism: Homo sapiens
Category: Metabolite Pathway / Drug Action

Steps
1. Transport: Potassium [Cytoplasm] => Potassium [Extracellular Space]; transporter: Nicotinic Acetylcholine Receptor (CHRNB2, CHRNA4), Voltage Gated Potassium Channel (KCND2, KCNIP2)
2. Transport: Sodium [Extracellular Space] => Sodium [Cytoplasm]; transporter: Sodium channel (SCN10A, SCN1B), Nicotinic Acetylcholine Receptor (CHRNB2, CHRNA4)
3. Transport: Calcium [Extracellular Space] => Calcium [Cytoplasm]; transporter: L type Calcium channel (CACNA2D2, CACNB1, CACNA1A), Nicotinic Acetylcholine Receptor (CHRNB2, CHRNA4), Glutamate receptor ionotropic (GRIN3A, GRIN2A, GRIN1)
4. Transport: Norepinephrine => Norepinephrine [Extracellular Space]
5. Transport: Sodium [Extracellular Space] + Norepinephrine [Extracellular Space] => Norepinephrine + Sodium; transporter: Sodium-dependent noradrenaline transporter (SLC6A2)
6. Transport: Serotonin => Serotonin [Extracellular Space]
7. Transport: Sodium [Extracellular Space] + Serotonin [Extracellular Space] => Serotonin + Sodium; transporter: Sodium-dependent serotonin transporter (SLC6A4)
8. Transport: Sodium [Extracellular Space] + Dopamine [Extracellular Space] => Dopamine + Sodium; transporter: Sodium-dependent dopamine transporter (SLC6A3)
9. Transport: Dopamine => Dopamine [Extracellular Space]
10. Adenosine triphosphate [Neuron, Cytoplasm] + Water [Neuron, Cytoplasm] + 3 Sodium [Neuron, Cytoplasm] + 2 Potassium [Neuron, Extracellular Space] => Adenosine diphosphate [Neuron, Cytoplasm] + Phosphate [Neuron, Cytoplasm] + 3 Sodium [Neuron, Extracellular Space] + 2 Potassium [Neuron, Cytoplasm]; enzyme: Sodium/potassium ATPase (ATP1A3, ATP1A2, FXYD2, ATP1B3, ATP1A4, ATP1B2, ATP1B1, ATP1A1) in Cell Membrane; EC 3.6.3.9
11. Pro-opiomelanocortin (POMC) => Beta-endorphin (POMC); enzyme: Neuroendocrine convertase 2 (PCSK2); EC 3.4.21.94
12. Transport: Beta-endorphin (POMC) => Beta-endorphin (POMC) [Extracellular Space]

Regulation
Activation (+): Norepinephrine activation of Alpha-1A adrenergic receptor; Alpha-1A adrenergic receptor (ADRA1A) [Cell Membrane]; Norepinephrine [Extracellular Space]
Activation (+): Dopamine activation of dopamine receptor; Dopamine [Extracellular Space]; D(1A) dopamine receptor (DRD1) [Cell Membrane]
Activation (+): Beta-Endorphin activation of Mu-Type Receptor; Beta-endorphin (POMC) [Extracellular Space]; Mu-type opioid receptor (OPRM1) [Cell Membrane]
Activation (+): Serotonin activate of 5-hydroxytryptamine receptor 1A; 5-hydroxytryptamine receptor 1A (HTR1A) [Cell Membrane]; Serotonin [Extracellular Space]
Activation (+): 3-Methylthiofentanyl activation of Mu-type opioid receptor; Mu-type opioid receptor (OPRM1); 3-Methylthiofentanyl

Linked pathways
3-Methylthiofentanyl activation of Mu-type opioid receptor; Beta-Endorphin activation of Mu-Type Receptor; Serotonin activate of 5-hydroxytryptamine receptor 1A; Norepinephrine activation of Alpha-1A adrenergic receptor; Dopamine activation of dopamine receptor

Proteins
Sodium/potassium-transporting ATPase subunit alpha-3 (ATP1A3, P13637); Alpha-1A adrenergic receptor (ADRA1A, P35348); Glutamate [NMDA] receptor subunit 3A (GRIN3A, Q8TCU5); Sodium channel subunit beta-1 (SCN1B, Q07699); ATPase, (Na+)/K+ transporting, beta 4 polypeptide (B7ZKV8); Beta-endorphin (POMC, P01203); Sodium channel protein type 10 subunit alpha (SCN10A, Q9Y5Y9); Sodium/potassium-transporting ATPase subunit gamma (FXYD2, P54710); Sodium/potassium-transporting ATPase subunit beta-3 (ATP1B3, P54709); Sodium-dependent noradrenaline transporter (SLC6A2, P23975); Neuroendocrine convertase 2 (PCSK2, P16519); Neuronal acetylcholine receptor subunit alpha-4 (CHRNA4, P43681); Pro-opiomelanocortin (POMC, P01189); D(1A) dopamine receptor (DRD1, P21728); Neuronal acetylcholine receptor subunit beta-2 (CHRNB2, P17787); Sodium-dependent serotonin transporter (SLC6A4, P31645); Sodium/potassium-transporting ATPase subunit beta-1 (ATP1B1, P05026); Sodium/potassium-transporting ATPase subunit beta-2 (ATP1B2, P14415); Sodium/potassium-transporting ATPase subunit alpha-4 (ATP1A4, Q13733); Sodium/potassium-transporting ATPase subunit alpha-1 (ATP1A1, P05023); Voltage-dependent calcium channel subunit alpha-2/delta-2 (CACNA2D2, Q9NY47); Sodium-dependent dopamine transporter (SLC6A3, Q01959); Voltage-dependent P/Q-type calcium channel subunit alpha-1A (CACNA1A, O00555); Mu-type opioid receptor (OPRM1, P35372); Glutamate [NMDA] receptor subunit zeta-1 (GRIN1, Q05586); 5-hydroxytryptamine receptor 1A (HTR1A, P08908); Voltage-dependent L-type calcium channel subunit beta-1 (CACNB1, Q02641); Kv channel-interacting protein 2 (KCNIP2, Q9NS61); Glutamate [NMDA] receptor subunit epsilon-1 (GRIN2A, Q12879); Potassium voltage-gated channel subfamily D member 2 (KCND2, Q9NZV8); Sodium/potassium-transporting ATPase subunit alpha-2 (ATP1A2, P50993)

Metabolites
3-Methylthiofentanyl; Adenosine diphosphate; Adenosine triphosphate; Calcium; Dopamine; Norepinephrine; Phosphate; Potassium; Serotonin; Sodium; Water

Description
Methadyl Acetate (also known as Acetylmethadol) is analgesic that can bind to mu-type opioid receptor to activate associated G-protein in the sensory neurons of central nervous system (CNS), which will reduce the level of intracellular cAMP by inhibiting adenylate cyclase. The binding of methadyl acetate will eventually lead to reduced pain because of decreased nerve conduction and release of neurotransmitter. Hyperpolarization of neuron is caused by inactivation of calcium channels and activation of potassium channels via facilitated by G-protein.

References
PMID 2841104, PMID 7905839, PMID 7957926, PMID 7891175, PMID 11176968, PMID 10049321, PMID 8898206, PMID 1385409, PMID 1309651, PMID 7916667, PMID 9880589, PMID 10766861, PMID 10762351, PMID 9839820, PMID 16641997, PMID 21248752, PMID 7851891

Pathway: 3-Methylthiofentanyl Action Pathway (SMP0000679, PW000656)